Organism: Chromohalobacter israelensis (strain ATCC BAA-138 / DSM 3043 / CIP 106854 / NCIMB 13768 / 1H11) (Chromohalobacter salexigens)

Sub-pathway: malonyl-CoA from acetyl-CoA
Step 1 of 1: Acetyl-coenzyme A carboxylase carboxyl transferase subunit alpha, gene accA (Csal_0579), UniProt Q1R017, EC 2.1.3.15
  N(6)-carboxybiotinyl-L-lysyl-[protein] + acetyl-CoA = N(6)-biotinyl-L-lysyl-[protein] + malonyl-CoA [RHEA:54728]
  Location: Cytoplasm
  Function: Component of the acetyl coenzyme A carboxylase (ACC) complex. First, biotin carboxylase catalyzes the carboxylation of biotin on its carrier protein (BCCP) and then the CO(2) group is transferred by the carboxyltransferase to acetyl-CoA to form malonyl-CoA.
  Evidence for the pathway: by sequence model
Step 1 of 1: Acetyl-coenzyme A carboxylase carboxyl transferase subunit beta, gene accD (Csal_1263), UniProt Q1QY40, EC 2.1.3.15
  N(6)-carboxybiotinyl-L-lysyl-[protein] + acetyl-CoA = N(6)-biotinyl-L-lysyl-[protein] + malonyl-CoA [RHEA:54728]
  Cofactors: Zn(2+)
  Location: Cytoplasm
  Evidence for the pathway: by sequence model

Pathway: malonyl-CoA biosynthesis (lipid metabolism) in Chromohalobacter israelensis (strain ATCC BAA-138 / DSM 3043 / CIP 106854 / NCIMB 13768 / 1H11) (Chromohalobacter salexigens).
